Organism: Cereibacter sphaeroides (Rhodobacter sphaeroides)

Member: Phosphatidylethanolamine N-methyltransferase, gene pmtA, UniProt Q05197, EC 2.1.1.17
  a 1,2-diacyl-sn-glycero-3-phosphoethanolamine + S-adenosyl-L-methionine = a 1,2-diacyl-sn-glycero-3-phospho-N-methylethanolamine + S-adenosyl-L-homocysteine + H(+) [RHEA:11164]

Pathway: phosphatidylcholine biosynthesis (phospholipid metabolism) in Cereibacter sphaeroides (Rhodobacter sphaeroides).
